Measured equilibrium constants and enthalpies of enzyme-catalysed reactions
ATP(aq) + glycerol(aq) = ADP(aq) + sn-glycerol 3-phosphate(aq)
  Redman-Furey N.L.; "Biochemical Thermodynamics and Analytical Enthalpimetry"; Thesis Pennsylvania State University (1982). Method: calorimetry. Buffer: Bicine glycylglycine Taps and Tris + Bicine (0.1 mol dm-3).
  - ΔH -56.0 kJ/mol, T 298.15 K, pH 9.0
ATP(aq) + glycerol(aq) = ADP(aq) + sn-glycerol 3-phosphate(aq)
  Redman-Furey N.L.; "Biochemical Thermodynamics and Analytical Enthalpimetry"; Thesis Pennsylvania State University (1982). Method: calorimetry. Buffer: Bicine glycylglycine Taps and Tris + glycylglycine (0.1 mol dm-3).
  - ΔH -73.9 kJ/mol, T 298.15 K, pH 9.0
ATP(aq) + glycerol(aq) = ADP(aq) + sn-glycerol 3-phosphate(aq)
  Redman-Furey N.L.; "Biochemical Thermodynamics and Analytical Enthalpimetry"; Thesis Pennsylvania State University (1982). Method: calorimetry. Buffer: Bicine glycylglycine Taps and Tris + Taps (0.1 mol dm-3).
  - ΔH -69.8 kJ/mol, T 298.15 K, pH 9.0
ATP(aq) + glycerol(aq) = ADP(aq) + sn-glycerol 3-phosphate(aq)
  Redman-Furey N.L.; "Biochemical Thermodynamics and Analytical Enthalpimetry"; Thesis Pennsylvania State University (1982). Method: calorimetry. Buffer: Bicine glycylglycine Taps and Tris + Tris (0.1 mol dm-3).
  - ΔH -77.3 kJ/mol, T 298.15 K, pH 9.0

Thermodynamics of the reactions of glycerol kinase (EC 2.7.1.30), NIST TECRDB.